HIPK2 (homeodomain interacting protein kinase 2)
Homo sapiens, TRRUST v2

Content: regulatory links found by sentence-based text mining and checked by hand

Activated targets (1):
- CDKN1A (cyclin dependent kinase inhibitor 1A): PMID 15897882

Repressed targets (5):
- HIF1A (hypoxia inducible factor 1 subunit alpha): PMID 19046997
- MEF2C (myocyte enhancer factor 2C): PMID 23620283
- NOX1 (NADPH oxidase 1): PMID 20171273
- VEGFA (vascular endothelial growth factor A): PMID 18644116, 19046997
- VIM (vimentin): PMID 22236966

Targets, direction not stated (3):
- ABCB1 (ATP binding cassette subfamily B member 1): PMID 20646448
- CTBP2 (C-terminal binding protein 2): PMID 23393140
- TP53 (tumor protein p53): PMID 12851404
